Ligand: ACY-738
Type: synthetic organic

Targets:
histone deacetylase 1 [HDAC1] (inhibitor, inhibition; pIC50 7.0; human; PMID 23954848)
histone deacetylase 2 [HDAC2] (inhibitor, inhibition; pIC50 6.9; human; PMID 23954848)
histone deacetylase 3 [HDAC3] (inhibitor, inhibition; pIC50 6.7; human; PMID 23954848)
histone deacetylase 6 [HDAC6] (inhibitor, inhibition; pIC50 8.8; human; PMID 23954848)